One subsystem of OptFlux repository model iYali4, a genome-scale metabolic model of Yarrowia lipolytica CLIB122: 143 reactions and 146 genes.

reaction | equation | compartment | EC | gene rule | PMID
(R)-mevalonate transport | (R)-mevalonate_C6H12O4 [extracellular] <-> (R)-mevalonate_C6H12O4 [cytoplasm] | several | - | - | -
(R,R)-butanediol transport | (R,R)-2,3-butanediol [cytoplasm] <-> (R,R)-2,3-butanediol [extracellular] | several | - | - | -
5-formyltetrahydrofolic acid transport | 5-formyltetrahydrofolic acid_C20H21N7O7 [extracellular] <-> 5-formyltetrahydrofolic acid_C20H21N7O7 [cytoplasm] | several | - | - | -
acetate transport | acetate_C2H4O2 [cytoplasm] <-> acetate_C2H4O2 [extracellular] | several | - | YALI0C23298g or YALI0E12837g or YALI0E27291g or YALI0F13145g or YALI0F16225g | -
allantoate uniport | allantoate_C4H8N4O4 [extracellular] -> allantoate_C4H8N4O4 [cytoplasm] | several | - | YALI0C13574g or YALI0C16907g or YALI0D05819g or YALI0D13970g or YALI0F16423g | -
allantoin uniport | allantoin_C4H6N4O3 [extracellular] -> allantoin_C4H6N4O3 [cytoplasm] | several | - | YALI0D05621g | -
ammonia transport | ammonium_H3N [extracellular] <-> ammonium_H3N [cytoplasm] | several | - | YALI0E27203g or YALI0F12925g or YALI0C23617g or YALI0A19228g or YALI0F16896g or YALI0A02244g or YALI0B13794g | -
episterol transport | episterol_C28H46O [extracellular] <-> episterol_C28H46O [cytoplasm] | several | - | YALI0E14729g or YALI0F17996g or YALI0D25828g or YALI0B02544g or YALI0C20265g or YALI0B12980g | -
ergosterol transport | ergosterol_C28H44O [extracellular] <-> ergosterol_C28H44O [cytoplasm] | several | - | YALI0E14729g or YALI0F17996g or YALI0D25828g or YALI0B02544g or YALI0C20265g or YALI0B12980g | -
ethanolamine transport | ethanolamine_C2H7NO [extracellular] <-> ethanolamine_C2H7NO [cytoplasm] | several | - | - | -
fecosterol transport | fecosterol_C28H46O [extracellular] <-> fecosterol_C28H46O [cytoplasm] | several | - | YALI0B02544g or YALI0F17996g or YALI0B12980g or YALI0C20265g or YALI0E14729g | -
folic acid transport | folate [extracellular] <-> folate [cytoplasm] | several | - | - | -
glucose transport | D-glucose_C6H12O6 [extracellular] -> D-glucose_C6H12O6 [cytoplasm] | several | - | YALI0D01111g or YALI0D18876g or YALI0D00132g or YALI0B01342g or YALI0E23287g or YALI0B00396g or YALI0A01958g or YALI0A08998g or YALI0F23903g or YALI0C16522g or YALI0C06424g or YALI0D00363g or YALI0F06776g or YALI0F19184g or YALI0E20427g or YALI0A14212g or YALI0F25553g or YALI0C04730g or YALI0F18084g or YALI0B06391g or YALI0B21230g or YALI0C08943g or YALI0B17138g | -
glutathione transport | glutathione_C10H17N3O6S [extracellular] -> glutathione_C10H17N3O6S [cytoplasm] | several | - | YALI0C22616g | -
glycero-3-phospho-1-inositol transport | 1-(sn-glycero-3-phospho)-1D-myo-inositol_C9H18O11P [extracellular] <-> 1-(sn-glycero-3-phospho)-1D-myo-inositol_C9H18O11P [cytoplasm] | several | - | YALI0D08382g | -
glycero-3-phosphocholine transport | sn-glycero-3-phosphocholine_C8H21NO6P [extracellular] <-> sn-glycero-3-phosphocholine_C8H21NO6P [cytoplasm] | several | - | YALI0D08382g | -
isoamyl acetate transport | isoamyl acetate [cytoplasm] -> isoamyl acetate [extracellular] | several | - | - | -
L-carnitine transport | (R)-carnitine_C7H15NO3 [extracellular] <-> (R)-carnitine_C7H15NO3 [cytoplasm] | several | - | YALI0C07678g | -
lanosterol transport | lanosterol_C30H50O [extracellular] <-> lanosterol_C30H50O [cytoplasm] | several | - | YALI0E14729g or YALI0F17996g or YALI0D25828g or YALI0B02544g or YALI0C20265g or YALI0B12980g | -
nicotinate transport | nicotinate_C6H5NO2 [extracellular] <-> nicotinate_C6H5NO2 [cytoplasm] | several | - | YALI0F21109g or YALI0E27247g or YALI0F19536g or YALI0C08569g or YALI0D10043g or YALI0F28193g or YALI0E20273g or YALI0D12100g or YALI0C02783g or YALI0E20471g or YALI0F05984g or YALI0F28369g | -
sulfate uniport | sulphate_H2O4S [extracellular] -> sulphate_H2O4S [cytoplasm] | several | - | YALI0B17930g or YALI0B17930g | -
sulfite transport | sulphite_H2O3S [cytoplasm] -> sulphite_H2O3S [extracellular] | several | - | YALI0E24167g | -
taurine transport | taurine_C2H7NO3S [cytoplasm] <-> taurine_C2H7NO3S [extracellular] | several | - | - | -
water diffusion | H2O_H2O [extracellular] <-> H2O_H2O [cytoplasm] | several | - | YALI0F01210g | -
2-isopropylmalate transport | 2-isopropylmalate_C7H12O5 [cytoplasm] <-> 2-isopropylmalate_C7H12O5 [extracellular] | several | - | - | -
4-aminobenzoate transport | 4-aminobenzoate_C7H7NO2 [cytoplasm] <-> 4-aminobenzoate_C7H7NO2 [extracellular] | several | - | - | -
7,8-diaminononanoate transport | 7,8-diaminononanoate_C9H20N2O2 [extracellular] <-> 7,8-diaminononanoate_C9H20N2O2 [cytoplasm] | several | - | - | -
acetaldehyde transport | acetaldehyde_C2H4O [extracellular] <-> acetaldehyde_C2H4O [cytoplasm] | several | - | - | -
citrate transport | citrate_C6H8O7 [extracellular] <-> citrate_C6H8O7 [cytoplasm] | several | - | - | -
CO2 transport | carbon dioxide_CO2 [cytoplasm] <-> carbon dioxide_CO2 [extracellular] | several | - | - | -
D-arabinose transport | D-arabinose_C5H10O5 [extracellular] <-> D-arabinose_C5H10O5 [cytoplasm] | several | - | - | -
D-glucosamine 6-phosphate uniport | alpha-D-glucosamine 6-phosphate_C6H14NO8P [extracellular] <-> alpha-D-glucosamine 6-phosphate_C6H14NO8P [cytoplasm] | several | - | - | -
D-sorbitol transport | D-glucitol_C6H14O6 [extracellular] <-> D-glucitol_C6H14O6 [cytoplasm] | several | - | - | -
D-xylose transport | D-xylose_C5H10O5 [extracellular] <-> D-xylose_C5H10O5 [cytoplasm] | several | - | - | -
deoxyadenosine transport | 2'-deoxyadenosine_C10H13N5O3 [extracellular] -> 2'-deoxyadenosine_C10H13N5O3 [cytoplasm] | several | - | - | -
deoxycytidine transport | deoxycytidine_C9H13N3O4 [extracellular] -> deoxycytidine_C9H13N3O4 [cytoplasm] | several | - | - | -
deoxyguanosine transport | 2'-deoxyguanosine_C10H13N5O4 [extracellular] -> 2'-deoxyguanosine_C10H13N5O4 [cytoplasm] | several | - | - | -
deoxyinosine transport | 2'-deoxyinosine_C10H12N4O4 [extracellular] -> 2'-deoxyinosine_C10H12N4O4 [cytoplasm] | several | - | - | -
deoxyuridine transport | 2'-deoxyuridine [extracellular] -> 2'-deoxyuridine [cytoplasm] | several | - | - | -
dTTP uniport | dTTP_C10H17N2O14P3 [extracellular] <-> dTTP_C10H17N2O14P3 [cytoplasm] | several | - | - | -
ethanol transport | ethanol_C2H6O [cytoplasm] <-> ethanol_C2H6O [extracellular] | several | - | - | -
myristate (n-C14:0) transport | myristate_C14H28O2 [extracellular] <-> myristate_C14H28O2 [cytoplasm] | several | - | - | -
formate transport | formate_CH2O2 [extracellular] <-> formate_CH2O2 [cytoplasm] | several | - | - | -
formate transport | fumarate_C4H4O4 [extracellular] <-> fumarate_C4H4O4 [cytoplasm] | several | - | - | -
glycoaldehyde transport | glycolaldehyde_C2H4O2 [extracellular] <-> glycolaldehyde_C2H4O2 [cytoplasm] | several | - | - | -
glyoxylate transport | glyoxylate_C2H2O3 [cytoplasm] <-> glyoxylate_C2H2O3 [extracellular] | several | - | - | -
guanosine transport | guanosine_C10H13N5O5 [extracellular] -> guanosine_C10H13N5O5 [cytoplasm] | several | - | - | -
hexadecanoate (n-C16:0) transport | palmitate_C16H32O2 [extracellular] <-> palmitate_C16H32O2 [cytoplasm] | several | - | - | -
hexadecenoate (n-C16:1) transport | palmitoleate_C16H30O2 [extracellular] <-> palmitoleate_C16H30O2 [cytoplasm] | several | - | - | -
hypoxanthine transport | hypoxanthine_C5H4N4O [extracellular] <-> hypoxanthine_C5H4N4O [cytoplasm] | several | - | - | -
inosine transport | inosine_C10H12N4O5 [extracellular] -> inosine_C10H12N4O5 [cytoplasm] | several | - | - | -
isoamyl alcohol transport | isoamylol_C5H12O [cytoplasm] <-> isoamylol_C5H12O [extracellular] | several | - | - | -
L-arabinitol transport | L-arabinitol_C5H12O5 [extracellular] <-> L-arabinitol_C5H12O5 [cytoplasm] | several | - | - | -
L-arabinoase transport | L-arabinose_C5H10O5 [extracellular] <-> L-arabinose_C5H10O5 [cytoplasm] | several | - | - | -
L-homoserine transport | L-homoserine_C4H9NO3 [extracellular] <-> L-homoserine_C4H9NO3 [cytoplasm] | several | - | - | -
L-malate transport | (S)-malate_C4H6O5 [extracellular] <-> (S)-malate_C4H6O5 [cytoplasm] | several | - | - | -
alpha-ketoglutarate/malate transporter | 2-oxoglutarate_C5H6O5 [cytoplasm] + (S)-malate_C4H6O5 [extracellular] <-> (S)-malate_C4H6O5 [cytoplasm] + 2-oxoglutarate_C5H6O5 [extracellular] | several | - | - | -
2-oxoglutarate transport | 2-oxoglutarate_C5H6O5 [extracellular] <-> 2-oxoglutarate_C5H6O5 [cytoplasm] | several | - | - | -
L-sorbitol transport | L-glucitol_C6H14O6 [extracellular] <-> L-glucitol_C6H14O6 [cytoplasm] | several | - | - | -
L-sorbose transport | L-sorbose_C6H12O6 [extracellular] <-> L-sorbose_C6H12O6 [cytoplasm] | several | - | - | -
NMN transport | NMN_C11H15N2O8P [extracellular] -> NMN_C11H15N2O8P [cytoplasm] | several | - | - | -
O2 transport | oxygen_O2 [extracellular] <-> oxygen_O2 [cytoplasm] | several | - | - | -
octadecanoate (n-C18:0) transport | stearate_C18H36O2 [extracellular] <-> stearate_C18H36O2 [cytoplasm] | several | - | - | -
oxaloacetate transport | oxaloacetate_C4H4O5 [cytoplasm] <-> oxaloacetate_C4H4O5 [extracellular] | several | - | - | -
oxidized glutathione uniport | glutathione disulfide_C20H32N6O12S2 [extracellular] -> glutathione disulfide_C20H32N6O12S2 [cytoplasm] | several | - | - | -
PAP uniport | adenosine 3',5'-bismonophosphate_C10H11N5O10P2 [extracellular] <-> adenosine 3',5'-bismonophosphate_C10H11N5O10P2 [cytoplasm] | several | - | - | -
riboflavin transport | riboflavin_C17H20N4O6 [extracellular] -> riboflavin_C17H20N4O6 [cytoplasm] | several | - | - | -
ribose transporter | D-ribose_C5H10O5 [extracellular] -> D-ribose_C5H10O5 [cytoplasm] | several | - | - | -
succinate transport | succinate_C4H6O4 [extracellular] <-> succinate_C4H6O4 [cytoplasm] | several | - | - | -
thymidine transport | thymidine_C10H14N2O5 [extracellular] -> thymidine_C10H14N2O5 [cytoplasm] | several | - | - | -
xanthine transport | 9H-xanthine_C5H4N4O2 [extracellular] <-> 9H-xanthine_C5H4N4O2 [cytoplasm] | several | - | - | -
xanthosine transport | xanthosine_C10H12N4O6 [extracellular] -> xanthosine_C10H12N4O6 [cytoplasm] | several | - | - | -
xylitol transport | xylitol_C5H12O5 [extracellular] <-> xylitol_C5H12O5 [cytoplasm] | several | - | - | -
14-demethyllanosterol transport | 14-demethyllanosterol_C29H48O [extracellular] <-> 14-demethyllanosterol_C29H48O [cytoplasm] | several | - | - | -
ergosta-5,7,22,24(28)-tetraen-3beta-ol transport | ergosta-5,7,22,24(28)-tetraen-3beta-ol_C28H42O [extracellular] <-> ergosta-5,7,22,24(28)-tetraen-3beta-ol_C28H42O [cytoplasm] | several | - | - | -
octanoate (n-C8:0) transport | octanoate_C8H16O2 [extracellular] <-> octanoate_C8H16O2 [cytoplasm] | several | - | - | -
decanoate (n-C10:0) transport | decanoate_C10H20O2 [extracellular] <-> decanoate_C10H20O2 [cytoplasm] | several | - | - | -
laurate (n-C12:0) transport | laurate_C12H24O2 [extracellular] <-> laurate_C12H24O2 [cytoplasm] | several | - | - | -
butyrate (n-C4:0) transport | butyrate [extracellular] <-> butyrate [cytoplasm] | several | - | - | -
hexanoate (n-C6:0) transport | hexanoate [extracellular] <-> hexanoate [cytoplasm] | several | - | - | -
octadecenoate (n-C18:1) transport | oleate_C18H34O2 [extracellular] <-> oleate_C18H34O2 [cytoplasm] | several | - | - | -
decane transport e--c | decane [extracellular] <-> decane [cytoplasm] | several | - | YALI0B02544g or YALI0C20265g | -
hexadecane transport e--c | hexadecane [extracellular] <-> hexadecane [cytoplasm] | several | - | YALI0B02544g or YALI0C20265g | -
isocitrate transport | isocitrate_C6H8O7 [extracellular] <-> isocitrate_C6H8O7 [cytoplasm] | several | - | - | -
octadecenoate (n-C18:1) transport | linoleate_C18H32O2 [extracellular] <-> linoleate_C18H32O2 [cytoplasm] | several | - | - | -
dodecane transport e--c | dodecane [extracellular] <-> dodecane [cytoplasm] | several | - | YALI0B02544g or YALI0C20265g | -
erythritol transport extracellular | erythritol [cytoplasm] <-> erythritol [extracellular] | several | - | - | -
mannitol transport extracellular | D-mannitol [cytoplasm] <-> D-mannitol [extracellular] | several | - | - | -
4-aminobutyrate transport | H+_p+1 [extracellular] + gamma-aminobutyrate_C4H9NO2 [extracellular] -> H+_p+1 [cytoplasm] + gamma-aminobutyrate_C4H9NO2 [cytoplasm] | several | - | YALI0B09537g or YALI0D15422g or YALI0A03135g or YALI0A07579g or YALI0A19558g or YALI0D00495g or YALI0D17688g or YALI0E07205g or YALI0F01078g | -
8-Amino-7-oxononanoate transport | H+_p+1 [extracellular] + 8-amino-7-oxononanoate_C9H17NO3 [extracellular] <-> H+_p+1 [cytoplasm] + 8-amino-7-oxononanoate_C9H17NO3 [cytoplasm] | several | - | YALI0F01078g or YALI0A19558g or YALI0E07205g or YALI0D17688g or YALI0A03135g or YALI0D00495g or YALI0E18139g or YALI0A07579g | -
D-lactate transport | H+_p+1 [extracellular] + (R)-lactate_C3H6O3 [extracellular] <-> (R)-lactate_C3H6O3 [cytoplasm] + H+_p+1 [cytoplasm] | several | - | YALI0C15488g or YALI0C21406g or YALI0D20108g or YALI0D24607g | -
glycine transport | H+_p+1 [extracellular] + L-glycine_C2H5NO2 [extracellular] <-> H+_p+1 [cytoplasm] + L-glycine_C2H5NO2 [cytoplasm] | several | - | YALI0B16522g or YALI0B19492g or YALI0B19800g or YALI0C09889g or YALI0C17237g or YALI0E10219g or YALI0F19866g or YALI0C00451g or YALI0D15422g or YALI0B09537g | -
guanine transport | H+_p+1 [extracellular] + guanine_C5H5N5O [extracellular] <-> H+_p+1 [cytoplasm] + guanine_C5H5N5O [cytoplasm] | several | - | YALI0D07392g or YALI0F30569g | -
L-alanine transport | H+_p+1 [extracellular] + L-alanine_C3H7NO2 [extracellular] <-> H+_p+1 [cytoplasm] + L-alanine_C3H7NO2 [cytoplasm] | several | - | YALI0B16522g or YALI0B19492g or YALI0B19800g or YALI0C09889g or YALI0C17237g or YALI0E10219g or YALI0F19866g or YALI0B09537g or YALI0D15422g or YALI0C00451g | -
L-arganine transport | H+_p+1 [extracellular] + L-arginine_C6H14N4O2 [extracellular] <-> H+_p+1 [cytoplasm] + L-arginine_C6H14N4O2 [cytoplasm] | several | - | YALI0B16522g or YALI0B19492g or YALI0B19800g or YALI0C09889g or YALI0C17237g or YALI0E10219g or YALI0F19866g or YALI0B19338g or YALI0C00451g | -
L-asparagine transport | H+_p+1 [extracellular] + L-asparagine_C4H8N2O3 [extracellular] <-> H+_p+1 [cytoplasm] + L-asparagine_C4H8N2O3 [cytoplasm] | several | - | YALI0B16522g or YALI0B19492g or YALI0B19800g or YALI0C09889g or YALI0C17237g or YALI0E10219g or YALI0F19866g or YALI0C00451g or YALI0D15422g or YALI0E20713g | -
L-aspartate transport | H+_p+1 [extracellular] + L-aspartate_C4H7NO4 [extracellular] <-> H+_p+1 [cytoplasm] + L-aspartate_C4H7NO4 [cytoplasm] | several | - | YALI0B16522g or YALI0B19492g or YALI0B19800g or YALI0C09889g or YALI0C17237g or YALI0E10219g or YALI0F19866g | -
L-cystine transport | H+_p+1 [extracellular] + L-cysteine_C3H7NO2S [extracellular] <-> H+_p+1 [cytoplasm] + L-cysteine_C3H7NO2S [cytoplasm] | several | - | YALI0B16522g or YALI0B19492g or YALI0B19800g or YALI0C09889g or YALI0C17237g or YALI0E10219g or YALI0F19866g or YALI0E20713g or YALI0C00451g or YALI0D15422g | -
L-glutamate transport | H+_p+1 [extracellular] + L-glutamate_C5H9NO4 [extracellular] <-> H+_p+1 [cytoplasm] + L-glutamate_C5H9NO4 [cytoplasm] | several | - | YALI0B16522g or YALI0B19492g or YALI0B19800g or YALI0C09889g or YALI0C17237g or YALI0E10219g or YALI0F19866g or YALI0C00451g or YALI0D15422g | -
L-glutamine transport | H+_p+1 [extracellular] + L-glutamine_C5H10N2O3 [extracellular] <-> H+_p+1 [cytoplasm] + L-glutamine_C5H10N2O3 [cytoplasm] | several | - | YALI0B16522g or YALI0B19492g or YALI0B19800g or YALI0C09889g or YALI0C17237g or YALI0E10219g or YALI0F19866g | -
L-histidine transport | H+_p+1 [extracellular] + L-histidine_C6H9N3O2 [extracellular] <-> H+_p+1 [cytoplasm] + L-histidine_C6H9N3O2 [cytoplasm] | several | - | YALI0B16522g or YALI0B19492g or YALI0B19800g or YALI0C09889g or YALI0C17237g or YALI0E10219g or YALI0F19866g | -
L-isoleucine transport | H+_p+1 [extracellular] + L-isoleucine_C6H13NO2 [extracellular] <-> H+_p+1 [cytoplasm] + L-isoleucine_C6H13NO2 [cytoplasm] | several | - | YALI0B16522g or YALI0B19800g or YALI0B19492g or YALI0C09889g or YALI0C17237g or YALI0E10219g or YALI0F19866g | -
L-leucine transport | H+_p+1 [extracellular] + L-leucine_C6H13NO2 [extracellular] <-> H+_p+1 [cytoplasm] + L-leucine_C6H13NO2 [cytoplasm] | several | - | YALI0B16522g or YALI0B19492g or YALI0B19800g or YALI0C09889g or YALI0C17237g or YALI0E10219g or YALI0F19866g | -
L-lysine transport | H+_p+1 [extracellular] + L-lysine_C6H14N2O2 [extracellular] <-> H+_p+1 [cytoplasm] + L-lysine_C6H14N2O2 [cytoplasm] | several | - | YALI0B09537g or YALI0B19338g or YALI0B16522g or YALI0B19492g or YALI0B19800g or YALI0C09889g or YALI0C17237g or YALI0E10219g or YALI0F19866g | -
L-methionine transport | H+_p+1 [extracellular] + L-methionine_C5H11NO2S [extracellular] <-> H+_p+1 [cytoplasm] + L-methionine_C5H11NO2S [cytoplasm] | several | - | YALI0F25795g or YALI0C00451g or YALI0E10219g or YALI0D16137g or YALI0F07018g or YALI0B16522g or YALI0C07678g or YALI0B09537g or YALI0D09295g or YALI0F01254g or YALI0C17237g or YALI0F19866g or YALI0E20713g or YALI0C09889g or YALI0B19338g or YALI0B20064g or YALI0B19492g or YALI0B19800g or YALI0D15422g | -
L-phenylalanine transport | H+_p+1 [extracellular] + L-phenylalanine_C9H11NO2 [extracellular] <-> H+_p+1 [cytoplasm] + L-phenylalanine_C9H11NO2 [cytoplasm] | several | - | YALI0B16522g or YALI0B19800g or YALI0B19492g or YALI0C09889g or YALI0C17237g or YALI0E10219g or YALI0F19866g | -
L-proline transport | H+_p+1 [extracellular] + L-proline_C5H9NO2 [extracellular] <-> H+_p+1 [cytoplasm] + L-proline_C5H9NO2 [cytoplasm] | several | - | YALI0B16522g or YALI0B19492g or YALI0B19800g or YALI0C09889g or YALI0C17237g or YALI0E10219g or YALI0F19866g or YALI0B09537g or YALI0D15422g | -
L-serine transport | H+_p+1 [extracellular] + L-serine_C3H7NO3 [extracellular] <-> H+_p+1 [cytoplasm] + L-serine_C3H7NO3 [cytoplasm] | several | - | YALI0B16522g or YALI0B19492g or YALI0B19800g or YALI0C09889g or YALI0C17237g or YALI0E10219g or YALI0F19866g or YALI0E20713g or YALI0C00451g or YALI0D15422g | -
L-threonine transport | H+_p+1 [extracellular] + L-threonine_C4H9NO3 [extracellular] <-> H+_p+1 [cytoplasm] + L-threonine_C4H9NO3 [cytoplasm] | several | - | YALI0B16522g or YALI0B19800g or YALI0B19492g or YALI0C09889g or YALI0C17237g or YALI0E10219g or YALI0F19866g | -
L-tryptophan transport | H+_p+1 [extracellular] + L-tryptophan_C11H12N2O2 [extracellular] <-> H+_p+1 [cytoplasm] + L-tryptophan_C11H12N2O2 [cytoplasm] | several | - | YALI0B16522g or YALI0B19492g or YALI0B19800g or YALI0C09889g or YALI0C17237g or YALI0E10219g or YALI0F19866g | -
L-tyrosine transport | H+_p+1 [extracellular] + L-tyrosine_C9H11NO3 [extracellular] <-> H+_p+1 [cytoplasm] + L-tyrosine_C9H11NO3 [cytoplasm] | several | - | YALI0B16522g or YALI0B19492g or YALI0B19800g or YALI0C09889g or YALI0C17237g or YALI0E10219g or YALI0F19866g | -
L-valine transport | H+_p+1 [extracellular] + L-valine_C5H11NO2 [extracellular] <-> H+_p+1 [cytoplasm] + L-valine_C5H11NO2 [cytoplasm] | several | - | YALI0B16522g or YALI0B19800g or YALI0B19492g or YALI0C09889g or YALI0C17237g or YALI0E10219g or YALI0F19866g | -
orntithine transport | H+_p+1 [extracellular] + ornithine_C5H13N2O2 [extracellular] <-> H+_p+1 [cytoplasm] + ornithine_C5H13N2O2 [cytoplasm] | several | - | YALI0B16522g or YALI0B19492g or YALI0B19800g or YALI0C09889g or YALI0C17237g or YALI0E10219g or YALI0F19866g or YALI0B19338g or YALI0C00451g | -
pantothenate transport | H+_p+1 [extracellular] + (R)-pantothenate_C9H17NO5 [extracellular] <-> H+_p+1 [cytoplasm] + (R)-pantothenate_C9H17NO5 [cytoplasm] | several | - | YALI0F06842g | -
phosphate transport | phosphate_H3O4P [extracellular] + H+_p+1 [extracellular] <-> H+_p+1 [cytoplasm] + phosphate_H3O4P [cytoplasm] | several | - | YALI0E23859g or YALI0E31064g or YALI0D08382g or YALI0A15125g or YALI0A21307g | -
potassium transport | H+_p+1 [extracellular] + potassium_K.H [extracellular] <-> H+_p+1 [cytoplasm] + potassium_K.H [cytoplasm] | several | - | YALI0B17864g | -
putrescine transport | H+_p+1 [cytoplasm] + putrescine_C4H12N2 [extracellular] <-> H+_p+1 [extracellular] + putrescine_C4H12N2 [cytoplasm] | several | - | YALI0A07447g or YALI0F03751g or YALI0C04477g or YALI0F07062g or YALI0E10483g or YALI0B17776g or YALI0D20834g or YALI0D17974g or YALI0F13981g or YALI0F29711g or YALI0A11605g or YALI0E27159g or YALI0C07722g or YALI0D24651g or YALI0A00528g or YALI0C10670g or YALI0F03795g or YALI0B08448g or YALI0D22000g or YALI0C00847g or YALI0B21142g or YALI0A17534g or YALI0D20064g or YALI0C17105g or YALI0E21241g or YALI0A18920g or YALI0A15576g or YALI0F13739g or YALI0F25597g or YALI0F08063g or YALI0F02959g or YALI0C04499g | -
5-aminolevulinate transport | H+_p+1 [extracellular] + 5-aminolevulinate_C5H9NO3 [extracellular] -> H+_p+1 [cytoplasm] + 5-aminolevulinate_C5H9NO3 [cytoplasm] | several | - | YALI0A03135g or YALI0A07579g or YALI0A19558g or YALI0D00495g or YALI0D17688g or YALI0E07205g or YALI0F01078g | -
pyruvate transport | H+_p+1 [extracellular] + pyruvate_C3H4O3 [extracellular] <-> pyruvate_C3H4O3 [cytoplasm] + H+_p+1 [cytoplasm] | several | - | YALI0C15488g or YALI0C21406g or YALI0D20108g or YALI0D24607g | -
sodium proton antiporter | H+_p+1 [extracellular] + sodium_Na.H [cytoplasm] <-> H+_p+1 [cytoplasm] + sodium_Na.H [extracellular] | several | - | YALI0C00759g or YALI0E02156g | -
spermidine transport | H+_p+1 [cytoplasm] + spermidine_C7H19N3 [extracellular] <-> H+_p+1 [extracellular] + spermidine_C7H19N3 [cytoplasm] | several | - | YALI0A07447g or YALI0F03751g or YALI0C15807g or YALI0B04202g or YALI0E10219g or YALI0C00451g or YALI0C07678g or YALI0B09537g or YALI0D09295g or YALI0F01254g or YALI0E20713g or YALI0B19338g or YALI0B20064g or YALI0D15422g or YALI0B16522g or YALI0B19492g or YALI0F19866g or YALI0C09889g or YALI0B19800g or YALI0C17237g or YALI0C04477g or YALI0F07062g or YALI0E10483g or YALI0B17776g or YALI0D20834g or YALI0D17974g or YALI0F13981g or YALI0F29711g or YALI0A11605g or YALI0E27159g or YALI0C07722g or YALI0D24651g or YALI0A00528g or YALI0C10670g or YALI0F03795g or YALI0B08448g or YALI0D22000g or YALI0C00847g or YALI0B21142g or YALI0A17534g or YALI0D20064g or YALI0C17105g or YALI0E21241g or YALI0A18920g or YALI0A15576g or YALI0F13739g or YALI0F25597g or YALI0F08063g or YALI0F02959g or YALI0C04499g | -
adenine transport | H+_p+1 [extracellular] + adenine_C5H5N5 [extracellular] -> H+_p+1 [cytoplasm] + adenine_C5H5N5 [cytoplasm] | several | - | YALI0D07392g or YALI0F30569g | -
spermine transport | H+_p+1 [cytoplasm] + spermine_C10H26N4 [extracellular] <-> H+_p+1 [extracellular] + spermine_C10H26N4 [cytoplasm] | several | - | YALI0A07447g or YALI0F03751g or YALI0C04477g or YALI0F07062g or YALI0E10483g or YALI0B17776g or YALI0D20834g or YALI0D17974g or YALI0F13981g or YALI0F29711g or YALI0A11605g or YALI0E27159g or YALI0C07722g or YALI0D24651g or YALI0A00528g or YALI0C10670g or YALI0F03795g or YALI0B08448g or YALI0D22000g or YALI0C00847g or YALI0B21142g or YALI0A17534g or YALI0D20064g or YALI0C17105g or YALI0E21241g or YALI0A18920g or YALI0A15576g or YALI0F13739g or YALI0F25597g or YALI0F08063g or YALI0F02959g or YALI0C04499g | -
adenosine transport | H+_p+1 [extracellular] + adenosine_C10H13N5O4 [extracellular] -> H+_p+1 [cytoplasm] + adenosine_C10H13N5O4 [cytoplasm] | several | - | YALI0C23342g | -
urea transport | 2 H+_p+1 [extracellular] + urea_CH4N2O [extracellular] <-> 2 H+_p+1 [cytoplasm] + urea_CH4N2O [cytoplasm] | several | - | YALI0B04202g or YALI0C15807g | -
H+ diffusion | H+_p+1 [extracellular] <-> H+_p+1 [cytoplasm] | several | - | - | -
trehalose transporter | H+_p+1 [cytoplasm] + trehalose_C12H22O11 [cytoplasm] <-> H+_p+1 [extracellular] + trehalose_C12H22O11 [extracellular] | several | - | - | -
biotin uptake | H+_p+1 [extracellular] + biotin_C10H16N2O3S [extracellular] -> H+_p+1 [cytoplasm] + biotin_C10H16N2O3S [cytoplasm] | several | - | YALI0C00627g or YALI0C17281g or YALI0C17303g | -
choline transport | H+_p+1 [extracellular] + choline_C5H14NO [extracellular] -> H+_p+1 [cytoplasm] + choline_C5H14NO [cytoplasm] | several | - | YALI0A18183g | -
cytidine transport | H+_p+1 [extracellular] + cytidine_C9H13N3O5 [extracellular] -> H+_p+1 [cytoplasm] + cytidine_C9H13N3O5 [cytoplasm] | several | - | YALI0C23342g | -
cytosine transport | H+_p+1 [extracellular] + cytosine_C4H5N3O [extracellular] -> H+_p+1 [cytoplasm] + cytosine_C4H5N3O [cytoplasm] | several | - | YALI0D07392g or YALI0F30569g | -
D-fructose transport | H+_p+1 [extracellular] + D-fructose_C6H12O6 [extracellular] -> H+_p+1 [cytoplasm] + D-fructose_C6H12O6 [cytoplasm] | several | - | YALI0F19184g | -
D-galactose transport | H+_p+1 [extracellular] + D-galactose_C6H12O6 [extracellular] -> H+_p+1 [cytoplasm] + D-galactose_C6H12O6 [cytoplasm] | several | - | YALI0D00132g or YALI0D01111g or YALI0D18876g or YALI0B01342g or YALI0E23287g or YALI0B00396g or YALI0A01958g or YALI0A08998g or YALI0F23903g or YALI0C16522g or YALI0C06424g or YALI0D00363g or YALI0F06776g or YALI0F19184g or YALI0E20427g or YALI0A14212g or YALI0F25553g or YALI0C04730g or YALI0F18084g or YALI0B06391g or YALI0B21230g or YALI0C08943g or YALI0B17138g | -
D-mannose transport | H+_p+1 [extracellular] + D-mannose_C6H12O6 [extracellular] -> H+_p+1 [cytoplasm] + D-mannose_C6H12O6 [cytoplasm] | several | - | YALI0F19184g | -
glycerol transport | H+_p+1 [extracellular] + glycerol_C3H8O3 [extracellular] -> H+_p+1 [cytoplasm] + glycerol_C3H8O3 [cytoplasm] | several | - | YALI0A08998g or YALI0D01111g or YALI0C04730g or YALI0F25553g or YALI0B17138g or YALI0C16522g | -
glycerol transport via channel | glycerol_C3H8O3 [cytoplasm] -> glycerol_C3H8O3 [extracellular] | several | - | YALI0F00462g | -
inositol transport | H+_p+1 [extracellular] + myo-inositol_C6H12O6 [extracellular] -> H+_p+1 [cytoplasm] + myo-inositol_C6H12O6 [cytoplasm] | several | - | YALI0F23903g | -
L-lactate transport | H+_p+1 [extracellular] + (S)-lactate_C3H6O3 [extracellular] -> (S)-lactate_C3H6O3 [cytoplasm] + H+_p+1 [cytoplasm] | several | - | YALI0C15488g or YALI0C21406g or YALI0D20108g or YALI0D24607g | -
S-adenosyl-L-methionine transport | H+_p+1 [extracellular] + S-adenosyl-L-methionine_C15H22N6O5S [extracellular] -> H+_p+1 [cytoplasm] + S-adenosyl-L-methionine_C15H22N6O5S [cytoplasm] | several | - | YALI0B16522g or YALI0B19492g or YALI0B19800g or YALI0C09889g or YALI0C17237g or YALI0E10219g or YALI0F19866g | -
S-methylmethionine permease | H+_p+1 [extracellular] + S-methyl-L-methionine_C6H13NO2S [extracellular] -> H+_p+1 [cytoplasm] + S-methyl-L-methionine_C6H13NO2S [cytoplasm] | several | - | YALI0B16522g or YALI0B19800g or YALI0C09889g | -
thiamine transport | H+_p+1 [extracellular] + thiamine [extracellular] -> H+_p+1 [cytoplasm] + thiamine [cytoplasm] | several | - | YALI0D19756g | -
uracil transport | H+_p+1 [extracellular] + uracil_C4H4N2O2 [extracellular] -> H+_p+1 [cytoplasm] + uracil_C4H4N2O2 [cytoplasm] | several | - | YALI0D05621g | -
uridine transport | H+_p+1 [extracellular] + uridine_C9H12N2O6 [extracellular] -> H+_p+1 [cytoplasm] + uridine_C9H12N2O6 [cytoplasm] | several | - | YALI0D05621g | -

Genes: YALI0B09537g, YALI0D15422g, YALI0A03135g, YALI0A07579g, YALI0A19558g, YALI0D00495g, YALI0D17688g, YALI0E07205g, YALI0F01078g, YALI0E18139g, YALI0C23298g, YALI0E12837g, YALI0E27291g, YALI0F13145g, YALI0F16225g, YALI0D07392g, YALI0F30569g, YALI0C23342g, YALI0C13574g, YALI0C16907g, YALI0D05819g, YALI0D13970g, YALI0F16423g, YALI0D05621g, YALI0E27203g, YALI0F12925g, YALI0C23617g, YALI0A19228g, YALI0F16896g, YALI0A02244g, YALI0B13794g, YALI0C00627g, YALI0C17281g, YALI0C17303g, YALI0A18183g, YALI0F19184g, YALI0D00132g, YALI0D01111g, YALI0D18876g, YALI0B01342g, YALI0E23287g, YALI0B00396g, YALI0A01958g, YALI0A08998g, YALI0F23903g, YALI0C16522g, YALI0C06424g, YALI0D00363g, YALI0F06776g, YALI0E20427g, YALI0A14212g, YALI0F25553g, YALI0C04730g, YALI0F18084g, YALI0B06391g, YALI0B21230g, YALI0C08943g, YALI0B17138g, YALI0C15488g, YALI0C21406g, YALI0D20108g, YALI0D24607g, YALI0E14729g, YALI0F17996g, YALI0D25828g, YALI0B02544g, YALI0C20265g, YALI0B12980g, YALI0C22616g, YALI0D08382g, YALI0F00462g, YALI0B16522g, YALI0B19492g, YALI0B19800g, YALI0C09889g, YALI0C17237g, YALI0E10219g, YALI0F19866g, YALI0C00451g, YALI0B19338g, YALI0E20713g, YALI0C07678g, YALI0F25795g, YALI0D16137g, YALI0F07018g, YALI0D09295g, YALI0F01254g, YALI0B20064g, YALI0F21109g, YALI0E27247g, YALI0F19536g, YALI0C08569g, YALI0D10043g, YALI0F28193g, YALI0E20273g, YALI0D12100g, YALI0C02783g, YALI0E20471g, YALI0F05984g, YALI0F28369g, YALI0F06842g, YALI0E23859g, YALI0E31064g, YALI0A15125g, YALI0A21307g, YALI0B17864g, YALI0A07447g, YALI0F03751g, YALI0C04477g, YALI0F07062g, YALI0E10483g, YALI0B17776g, YALI0D20834g, YALI0D17974g, YALI0F13981g, YALI0F29711g, YALI0A11605g, YALI0E27159g, YALI0C07722g, YALI0D24651g, YALI0A00528g, YALI0C10670g, YALI0F03795g, YALI0B08448g, YALI0D22000g, YALI0C00847g, YALI0B21142g, YALI0A17534g, YALI0D20064g, YALI0C17105g, YALI0E21241g, YALI0A18920g, YALI0A15576g, YALI0F13739g, YALI0F25597g, YALI0F08063g, YALI0F02959g, YALI0C04499g, YALI0C00759g, YALI0E02156g, YALI0C15807g, YALI0B04202g, YALI0B17930g, YALI0E24167g, YALI0D19756g, YALI0F01210g

Subsystem: Transport, extracellular